Curated chemical-gene interactions, Comparative Toxicogenomics Database
Organism: organism not stated

Effects on cell and tissue processes:
- the compound results in decreased cell migration, in Cell Line, Tumor (PMID 17185226)
- the compound results in decreased cell population proliferation, in Cell Line, Tumor (PMID 17185226)

Compound: YSNSG cyclopeptide (MeSH C521292)
